Estradiol (part 4 of 14)
Rattus norvegicus, Comparative Toxicogenomics Database, MeSH D004958

- Estradiol inhibits the reaction [Cisplatin results in increased expression of CDKN2A protein] (PMID 36567042)
- [bisphenol A co-treated with Estradiol] results in increased expression of CDKN2C mRNA (PMID 26496021)
- [estradiol 3-benzoate co-treated with [Testosterone co-treated with Estradiol]] results in decreased expression of CDS1 mRNA (PMID 32741896)
- [bisphenol A co-treated with Estradiol] results in increased expression of CEACAM15 mRNA (PMID 26496021)
- [estradiol 3-benzoate co-treated with [Testosterone co-treated with Estradiol]] results in increased expression of CEACAM19 mRNA (PMID 32741896)
- [estradiol 3-benzoate co-treated with [Testosterone co-treated with Estradiol]] results in increased expression of CEBPE mRNA (PMID 32741896)
- [estradiol 3-benzoate co-treated with [Testosterone co-treated with Estradiol]] results in increased expression of CELF2 mRNA (PMID 32741896)
- [estradiol 3-benzoate co-treated with [Testosterone co-treated with Estradiol]] results in increased expression of CELSR1 mRNA (PMID 32741896)
- [estradiol 3-benzoate co-treated with [Testosterone co-treated with Estradiol]] results in increased expression of CENPA mRNA (PMID 32741896)
- [estradiol 3-benzoate co-treated with [Testosterone co-treated with Estradiol]] results in increased expression of CENPF mRNA (PMID 32741896)
- [estradiol 3-benzoate co-treated with [Testosterone co-treated with Estradiol]] results in increased expression of CENPT mRNA (PMID 32741896)
- [bisphenol A co-treated with Estradiol] results in increased expression of CENPV mRNA (PMID 26496021)
- [estradiol 3-benzoate co-treated with [Testosterone co-treated with Estradiol]] results in increased expression of CENPW mRNA (PMID 32741896)
- [bisphenol A co-treated with Estradiol] results in decreased expression of CEP85 mRNA (PMID 26496021)
- [bisphenol A co-treated with Estradiol] results in decreased expression of CETN3 mRNA (PMID 26496021)
- [estradiol 3-benzoate co-treated with [Testosterone co-treated with Estradiol]] results in decreased expression of CFAP210 mRNA (PMID 32741896)
- [estradiol 3-benzoate co-treated with [Testosterone co-treated with Estradiol]] results in increased expression of CFB mRNA (PMID 32741896)
- [estradiol 3-benzoate co-treated with [Testosterone co-treated with Estradiol]] results in increased expression of CFI mRNA (PMID 32741896)
- [estradiol 3-benzoate co-treated with [Testosterone co-treated with Estradiol]] results in increased expression of CFP mRNA (PMID 32741896)
- [bisphenol A co-treated with Estradiol] results in increased expression of CFTR mRNA (PMID 26496021)
- Estradiol inhibits the reaction [Tetrachlorodibenzodioxin results in increased expression of CGA mRNA] (PMID 21187122)
- CGB3 protein results in increased abundance of Estradiol (PMID 23312234)
- [FSHB protein co-treated with CGB3 protein] inhibits the reaction [Puromycin Aminonucleoside results in decreased abundance of Estradiol] (PMID 16574160)
- [bisphenol A co-treated with Estradiol] results in increased expression of CGM4 mRNA (PMID 26496021)
- Fulvestrant inhibits the reaction [Estradiol results in increased phosphorylation of CHEK2 protein] (PMID 23788033)
- [estradiol 3-benzoate co-treated with [Testosterone co-treated with Estradiol]] results in increased expression of CHI3L1 mRNA (PMID 32741896)
- [bisphenol A co-treated with Estradiol] results in increased expression of CHMP2B mRNA (PMID 26496021)
- [estradiol 3-benzoate co-treated with [Testosterone co-treated with Estradiol]] results in decreased expression of CHMP4BL1 mRNA (PMID 32741896)
- [bisphenol A co-treated with Estradiol] results in increased expression of CHODL mRNA (PMID 26496021)
- [estradiol 3-benzoate co-treated with [Testosterone co-treated with Estradiol]] results in increased expression of CHP2 mRNA (PMID 32741896)
- [estradiol 3-benzoate co-treated with [Testosterone co-treated with Estradiol]] results in increased expression of CHRD mRNA (PMID 32741896)
- [Estradiol co-treated with Plant Preparations] results in decreased expression of CHRM3 mRNA (PMID 26945725)
- [bisphenol A co-treated with Estradiol] results in increased expression of CHRNA7 mRNA (PMID 26496021)
- [estradiol 3-benzoate co-treated with [Testosterone co-treated with Estradiol]] results in increased expression of CHRNB4 mRNA (PMID 32741896)
- [bisphenol A co-treated with Estradiol] results in decreased expression of CHST9 mRNA (PMID 26496021)
- [bisphenol A co-treated with Estradiol] results in decreased expression of CIDEA mRNA (PMID 26496021)
- [estradiol 3-benzoate co-treated with [Testosterone co-treated with Estradiol]] results in increased expression of CIITA mRNA (PMID 32741896)
- Estradiol promotes the reaction [Sulpiride results in increased expression of CISH mRNA] (PMID 18162529)
- [estradiol 3-benzoate co-treated with [Testosterone co-treated with Estradiol]] results in increased expression of CKAP2 mRNA (PMID 32741896)
- [estradiol 3-benzoate co-treated with [Testosterone co-treated with Estradiol]] results in increased expression of CKAP2L mRNA (PMID 32741896)
- 2-hydroxyestradiol inhibits the reaction [Estradiol results in increased expression of CKB] (PMID 10030690)
- 2-hydroxyestrone inhibits the reaction [Estradiol results in increased expression of CKB] (PMID 10030690)
- Cycloheximide inhibits the reaction [Estradiol results in increased expression of CKB protein] (PMID 7839363)
- Dactinomycin inhibits the reaction [Estradiol results in increased expression of CKB protein] (PMID 7839363)
- Raloxifene Hydrochloride inhibits the reaction [Estradiol results in increased activity of CKB protein] (PMID 17029789)
- Tamoxifen inhibits the reaction [Estradiol results in increased activity of CKB protein] (PMID 17029789)
- Vitamin D analog promotes the reaction [Estradiol results in increased activity of CKB protein] (PMID 17029789)
- [estradiol 3-benzoate co-treated with [Testosterone co-treated with Estradiol]] results in increased expression of CKMT1 mRNA (PMID 32741896)
- [bisphenol A co-treated with Estradiol] results in increased expression of CKMT1B mRNA (PMID 26496021)
- [bisphenol A co-treated with Estradiol] results in decreased expression of CKS1L mRNA (PMID 26496021)
- Estradiol inhibits the reaction [Estrogens deficiency results in increased expression of CLASRP mRNA] (PMID 30565903)
- [bisphenol A co-treated with Estradiol] results in increased expression of CLCA1 mRNA (PMID 26496021)
- [estradiol 3-benzoate co-treated with [Testosterone co-treated with Estradiol]] results in increased expression of CLCA1 mRNA (PMID 32741896)
- [Estradiol co-treated with Plant Preparations] results in increased expression of CLCA1 mRNA (PMID 26945725)
- [bisphenol A co-treated with Estradiol] results in increased expression of CLCA2 mRNA (PMID 26496021)
- [estradiol 3-benzoate co-treated with [Testosterone co-treated with Estradiol]] results in increased expression of CLCA2 mRNA (PMID 32741896)
- [bisphenol A co-treated with Estradiol] results in increased expression of CLCA4 mRNA (PMID 26496021)
- [estradiol 3-benzoate co-treated with [Testosterone co-treated with Estradiol]] results in increased expression of CLCA4L mRNA (PMID 32741896)
- [estradiol 3-benzoate co-treated with [Testosterone co-treated with Estradiol]] results in increased expression of CLCA5 mRNA (PMID 32741896)
- [bisphenol A co-treated with Estradiol] results in increased expression of CLCN2 mRNA (PMID 26496021)
- [bisphenol A co-treated with Estradiol] results in decreased expression of CLCN7 mRNA (PMID 26496021)
- [estradiol 3-benzoate co-treated with [Testosterone co-treated with Estradiol]] results in decreased expression of CLCNKB mRNA (PMID 32741896)
- [bisphenol A co-treated with Estradiol] results in increased expression of CLDN8 mRNA (PMID 26496021)
- [estradiol 3-benzoate co-treated with [Testosterone co-treated with Estradiol]] results in increased expression of CLEC10A mRNA (PMID 32741896)
- [estradiol 3-benzoate co-treated with [Testosterone co-treated with Estradiol]] results in increased expression of CLEC12A mRNA (PMID 32741896)
- [bisphenol A co-treated with Estradiol] results in increased expression of CLEC2D mRNA (PMID 26496021)
- [Estradiol co-treated with Plant Preparations] results in increased expression of CLEC2D mRNA (PMID 26945725)
- [estradiol 3-benzoate co-treated with [Testosterone co-treated with Estradiol]] results in increased expression of CLEC4A mRNA (PMID 32741896)
- [estradiol 3-benzoate co-treated with [Testosterone co-treated with Estradiol]] results in increased expression of CLEC4A1 mRNA (PMID 32741896)
- [estradiol 3-benzoate co-treated with [Testosterone co-treated with Estradiol]] results in increased expression of CLEC4A2 mRNA (PMID 32741896)
- [estradiol 3-benzoate co-treated with [Testosterone co-treated with Estradiol]] results in increased expression of CLEC4A3 mRNA (PMID 32741896)
- [estradiol 3-benzoate co-treated with [Testosterone co-treated with Estradiol]] results in increased expression of CLEC4B2 mRNA (PMID 32741896)
- [estradiol 3-benzoate co-treated with [Testosterone co-treated with Estradiol]] results in increased expression of CLEC4D mRNA (PMID 32741896)
- [bisphenol A co-treated with Estradiol] results in decreased expression of CLEC4E mRNA (PMID 26496021)
- [estradiol 3-benzoate co-treated with [Testosterone co-treated with Estradiol]] results in increased expression of CLEC4E mRNA (PMID 32741896)
- [estradiol 3-benzoate co-treated with [Testosterone co-treated with Estradiol]] results in increased expression of CLEC7A mRNA (PMID 32741896)
- [estradiol 3-benzoate co-treated with [Testosterone co-treated with Estradiol]] results in increased expression of CLEC9A mRNA (PMID 32741896)
- [bisphenol A co-treated with Estradiol] results in increased expression of CLGN mRNA (PMID 26496021)
- [Testosterone co-treated with Estradiol] results in increased expression of CLGN mRNA (PMID 32741896)
- [bisphenol A co-treated with Estradiol] results in increased expression of CLHC1 mRNA (PMID 26496021)
- [bisphenol A co-treated with Estradiol] results in increased expression of CLMN mRNA (PMID 26496021)
- [estradiol 3-benzoate co-treated with [Testosterone co-treated with Estradiol]] results in increased expression of CLSPN mRNA (PMID 32741896)
- [Estradiol co-treated with Plant Preparations] results in decreased expression of CLU mRNA (PMID 26945725)
- [Estradiol co-treated with Testosterone] results in increased expression of CLU mRNA (PMID 11375906)
- [Estradiol co-treated with Testosterone] results in increased expression of CLU protein (PMID 11375906)
- Vitamin E inhibits the reaction [Estradiol results in increased expression of CLU protein] (PMID 9037392)
- [estradiol 3-benzoate co-treated with [Testosterone co-treated with Estradiol]] results in increased expression of CLXN mRNA (PMID 32741896)
- [bisphenol A co-treated with Estradiol] results in decreased expression of CMBL mRNA (PMID 26496021)
- [estradiol 3-benzoate co-treated with [Testosterone co-treated with Estradiol]] results in decreased expression of CMBL mRNA (PMID 32741896)
- [estradiol 3-benzoate co-treated with [Testosterone co-treated with Estradiol]] results in increased expression of CMKLR1 mRNA (PMID 32741896)
- [estradiol 3-benzoate co-treated with [Testosterone co-treated with Estradiol]] results in increased expression of CMPK2 mRNA (PMID 32741896)
- [estradiol 3-benzoate co-treated with [Testosterone co-treated with Estradiol]] results in increased expression of CMTM3 mRNA (PMID 32741896)
- [estradiol 3-benzoate co-treated with [Testosterone co-treated with Estradiol]] results in increased expression of CNDP1 mRNA (PMID 32741896)
- [bisphenol A co-treated with Estradiol] results in decreased expression of CNDP2 mRNA (PMID 26496021)
- [bisphenol A co-treated with Estradiol] results in decreased expression of CNIH1 mRNA (PMID 26496021)
- [bisphenol A co-treated with Estradiol] results in increased expression of CNMD mRNA (PMID 26496021)
- [bisphenol A co-treated with Estradiol] results in decreased expression of CNN1 mRNA (PMID 26496021)
- [estradiol 3-benzoate co-treated with [Testosterone co-treated with Estradiol]] results in increased expression of CNN2 mRNA (PMID 32741896)
- [bisphenol A co-treated with Estradiol] results in decreased expression of CNNM2 mRNA (PMID 26496021)
- [bisphenol A co-treated with Estradiol] results in increased expression of CNOT6 mRNA (PMID 26496021)
- [bisphenol A co-treated with Estradiol] results in decreased expression of CNOT8 mRNA (PMID 26496021)
- [estradiol 3-benzoate co-treated with [Testosterone co-treated with Estradiol]] results in increased expression of CNR2 mRNA (PMID 32741896)
- [bisphenol A co-treated with Estradiol] results in decreased expression of COA5 mRNA (PMID 26496021)
- [estradiol 3-benzoate co-treated with [Testosterone co-treated with Estradiol]] results in increased expression of COL15A1 mRNA (PMID 32741896)
- [estradiol 3-benzoate co-treated with [Testosterone co-treated with Estradiol]] results in increased expression of COL3A1 mRNA (PMID 32741896)
- [estradiol 3-benzoate co-treated with [Testosterone co-treated with Estradiol]] results in increased expression of COL5A1 mRNA (PMID 32741896)
- [estradiol 3-benzoate co-treated with [Testosterone co-treated with Estradiol]] results in increased expression of COL6A2 mRNA (PMID 32741896)
- [bisphenol A co-treated with Estradiol] results in increased expression of COLEC12 mRNA (PMID 26496021)
- [estradiol 3-benzoate co-treated with [Testosterone co-treated with Estradiol]] results in increased expression of COLEC12 mRNA (PMID 32741896)
- Quercetin inhibits the reaction [Estradiol results in increased activity of COMT protein] (PMID 20600213)
- [estradiol 3-benzoate co-treated with [Testosterone co-treated with Estradiol]] results in decreased expression of CORIN mRNA (PMID 32741896)
- 2-(4-morpholinyl)-8-phenyl-4H-1-benzopyran-4-one inhibits the reaction [Estradiol results in increased expression of COX1 protein] (PMID 30194976)
- [bisphenol A co-treated with Estradiol] results in increased expression of CPA3 mRNA (PMID 26496021)
- [bisphenol A co-treated with Estradiol] results in increased expression of CPAMD8 mRNA (PMID 26496021)
- [bisphenol A co-treated with Estradiol] results in increased expression of CPD mRNA (PMID 26496021)
- [Estradiol co-treated with Testosterone] results in increased expression of CPD mRNA (PMID 11375906)
- [estradiol 3-benzoate co-treated with [Testosterone co-treated with Estradiol]] results in decreased expression of CPEB3 mRNA (PMID 32741896)
- [bisphenol A co-treated with Estradiol] results in increased expression of CPM mRNA (PMID 26496021)
- [estradiol 3-benzoate co-treated with [Testosterone co-treated with Estradiol]] results in increased expression of CPNE7 mRNA (PMID 32741896)
- [bisphenol A co-treated with Estradiol] results in increased expression of CPVL mRNA (PMID 26496021)
- [estradiol 3-benzoate co-treated with [Testosterone co-treated with Estradiol]] results in increased expression of CPZ mRNA (PMID 32741896)
- [Testosterone co-treated with Estradiol] results in increased expression of CRACD mRNA (PMID 32741896)
- CREB1 protein promotes the reaction [Estradiol results in increased expression of PPP1R9B protein] (PMID 15802184)
- [Estradiol results in increased import of Calcium] which results in increased activity of CREB1 protein (PMID 15802184)
- Estradiol results in increased phosphorylation of and results in increased activity of CREB1 protein (PMID 15802184)
- [bisphenol A co-treated with Estradiol] results in decreased expression of CREB3L2 mRNA (PMID 26496021)
- [estradiol 3-benzoate co-treated with [Testosterone co-treated with Estradiol]] results in increased expression of CREB5 mRNA (PMID 32741896)
- [bisphenol A co-treated with Estradiol] results in increased expression of CREG2 mRNA (PMID 26496021)
- Estradiol inhibits the reaction [Ethanol results in increased expression of CRH mRNA] (PMID 22384198)
- [bisphenol A co-treated with Estradiol] results in increased expression of CRISP1 mRNA (PMID 26496021)
- [Estradiol co-treated with Testosterone] results in increased expression of CRK mRNA (PMID 11375906)
- [estradiol 3-benzoate co-treated with [Testosterone co-treated with Estradiol]] results in increased expression of CRMP1 mRNA (PMID 32741896)
- [bisphenol A co-treated with Estradiol] results in increased expression of CRXOS1 mRNA (PMID 26496021)
- [estradiol 3-benzoate co-treated with [Testosterone co-treated with Estradiol]] results in increased expression of CRYM mRNA (PMID 32741896)
- [Testosterone co-treated with Estradiol] results in increased expression of CSAP1 mRNA (PMID 32741896)
- [estradiol 3-benzoate co-treated with [Testosterone co-treated with Estradiol]] results in increased expression of CSF1R mRNA (PMID 32741896)
- [estradiol 3-benzoate co-treated with [Testosterone co-treated with Estradiol]] results in increased expression of CSF3R mRNA (PMID 32741896)
- [estradiol 3-benzoate co-treated with [Testosterone co-treated with Estradiol]] results in increased expression of CSGALNACT1 mRNA (PMID 32741896)
- [Estradiol co-treated with Plant Preparations] results in increased expression of CSN3 mRNA (PMID 26945725)
- [bisphenol A co-treated with Estradiol] results in decreased expression of CSNK2B mRNA (PMID 26496021)
- [estradiol 3-benzoate co-treated with [Testosterone co-treated with Estradiol]] results in increased expression of CST7 mRNA (PMID 32741896)
- [estradiol 3-benzoate co-treated with [Testosterone co-treated with Estradiol]] results in increased expression of CSTA mRNA (PMID 32741896)
- [estradiol 3-benzoate co-treated with [Testosterone co-treated with Estradiol]] results in decreased expression of CTH mRNA (PMID 32741896)
- [Estradiol co-treated with bisphenol A] results in decreased expression of CTNNB1 mRNA (PMID 27174447)
- Estradiol inhibits the reaction [Estrogens deficiency results in increased expression of CTNNB1 protein alternative form] (PMID 30565903)
- Estradiol promotes the reaction [CTNNB1 protein binds to LEF1 protein] (PMID 17170212)
- [bisphenol A co-treated with Estradiol] results in decreased expression of CTNND2 mRNA (PMID 26496021)
- [bisphenol A co-treated with Estradiol] results in decreased expression of CTPS1 mRNA (PMID 26496021)
- [estradiol 3-benzoate co-treated with [Testosterone co-treated with Estradiol]] results in increased expression of CTRC mRNA (PMID 32741896)
- [estradiol 3-benzoate co-treated with [Testosterone co-treated with Estradiol]] results in increased expression of CTSS mRNA (PMID 32741896)
- [estradiol 3-benzoate co-treated with [Testosterone co-treated with Estradiol]] results in increased expression of CTSW mRNA (PMID 32741896)
- [Estradiol co-treated with Plant Preparations] results in increased expression of CUZD1 mRNA (PMID 26945725)
- [bisphenol A co-treated with Estradiol] results in increased expression of CX3CL1 mRNA (PMID 26496021)
- [estradiol 3-benzoate co-treated with [Testosterone co-treated with Estradiol]] results in increased expression of CXCL1 mRNA (PMID 32741896)
- Estradiol inhibits the reaction [Estrogens deficiency results in increased expression of CXCL1 protein] (PMID 19553526)
- [estradiol 3-benzoate co-treated with [Testosterone co-treated with Estradiol]] results in increased expression of CXCL13 mRNA (PMID 32741896)
- [estradiol 3-benzoate co-treated with [Testosterone co-treated with Estradiol]] results in increased expression of CXCL2 mRNA (PMID 32741896)
- [estradiol 3-benzoate co-treated with [Testosterone co-treated with Estradiol]] results in increased expression of CXCL3 mRNA (PMID 32741896)
- [bisphenol A co-treated with Estradiol] results in decreased expression of CXCL6 mRNA (PMID 26496021)
- [estradiol 3-benzoate co-treated with [Testosterone co-treated with Estradiol]] results in increased expression of CXCL9 mRNA (PMID 32741896)
- [estradiol 3-benzoate co-treated with [Testosterone co-treated with Estradiol]] results in increased expression of CXCR2 mRNA (PMID 32741896)
- Estradiol inhibits the reaction [Cholesterol, Dietary results in increased expression of CXCR2 mRNA] (PMID 12852833)
- Estradiol inhibits the reaction [Cholesterol, Dietary results in increased expression of CXCR2 protein] (PMID 12852833)
- [estradiol 3-benzoate co-treated with [Testosterone co-treated with Estradiol]] results in increased expression of CXCR4 mRNA (PMID 32741896)
- [estradiol 3-benzoate co-treated with [Testosterone co-treated with Estradiol]] results in increased expression of CXCR6 mRNA (PMID 32741896)
- [bisphenol A co-treated with Estradiol] results in decreased expression of CYB5B mRNA (PMID 26496021)
- [Estradiol co-treated with Plant Preparations] results in decreased expression of CYB5R2 mRNA (PMID 26945725)
- [estradiol 3-benzoate co-treated with [Testosterone co-treated with Estradiol]] results in increased expression of CYBA mRNA (PMID 32741896)
- [estradiol 3-benzoate co-treated with [Testosterone co-treated with Estradiol]] results in increased expression of CYBB mRNA (PMID 32741896)
- [Medroxyprogesterone Acetate co-treated with Estradiol] results in increased expression of CYBB protein (PMID 21670166)
- Fulvestrant inhibits the reaction [Estradiol results in increased expression of CYCS protein] (PMID 15994367)
- [norethindrone enanthate co-treated with Estradiol] results in increased expression of CYCS mRNA (PMID 18829022)
- [Progesterone co-treated with Estradiol] results in increased expression of CYCS mRNA (PMID 18829022)
- Acetylcysteine inhibits the reaction [Estradiol results in increased expression of CYCT protein] (PMID 15545282)
- Fulvestrant inhibits the reaction [Estradiol affects the expression of CYP11A1 mRNA] (PMID 36931579)
- Fulvestrant inhibits the reaction [Estradiol results in decreased expression of CYP11A1 mRNA] (PMID 23209616)
- [bisphenol A co-treated with Estradiol] results in increased expression of CYP17A1 mRNA (PMID 26496021)
- Fulvestrant inhibits the reaction [Estradiol affects the expression of CYP17A1 mRNA] (PMID 36931579)
- [Androstenedione results in decreased expression of CYP19A1 mRNA] which results in decreased abundance of Estradiol (PMID 21439382)
- [bisphenol A results in decreased expression of CYP19A1 mRNA] which affects the abundance of Estradiol (PMID 18191889)
- CYP19A1 protein results in increased chemical synthesis of Estradiol (PMID 16569475, 21259292)
- Fulvestrant inhibits the reaction [Estradiol results in increased expression of CYP19A1 mRNA] (PMID 36931579)
- [Testosterone results in increased expression of CYP19A1 mRNA] which results in increased abundance of Estradiol (PMID 21273442)
- [Testosterone results in increased expression of CYP19A1 protein] which results in increased abundance of Estradiol (PMID 21273442)
- 11-fluoro-7-(14,14,15,15-pentafluoro-6-methyl-10-thia-6-azapentadecyl)estra-1,3-5(10)-triene-3,17-diol inhibits the reaction [Estradiol results in decreased expression of CYP1A1 mRNA] (PMID 22127542)
- [alpha-Tocopherol co-treated with beta-Tocopherol co-treated with gamma-Tocopherol co-treated with delta-tocopherol] affects the reaction [Estradiol affects the expression of CYP1A1 mRNA] (PMID 22389237)
- [Estradiol co-treated with Progesterone] affects the expression of CYP1A1 mRNA (PMID 24777823)
- [Estradiol co-treated with Progesterone co-treated with Hydrocortisone co-treated with PRL protein] inhibits the reaction [benz(a)anthracene results in increased expression of CYP1A1 protein] (PMID 8674863)
- Estradiol inhibits the reaction [9,10-Dimethyl-1,2-benzanthracene results in increased expression of CYP1A1 mRNA] (PMID 26945725)
- Estradiol inhibits the reaction [Tetrachlorodibenzodioxin results in increased expression of CYP1A1 mRNA] (PMID 14691211, 32668270)
- Estradiol promotes the reaction [Cadmium Chloride results in decreased expression of CYP1A1 mRNA] (PMID 22127542)
- [estradiol 3-benzoate co-treated with [Testosterone co-treated with Estradiol]] results in increased expression of CYP1B1 mRNA (PMID 32741896)
- [Estradiol co-treated with Progesterone co-treated with Hydrocortisone co-treated with PRL protein] inhibits the reaction [benz(a)anthracene results in increased expression of CYP1B1 protein] (PMID 8674863)
- Estradiol inhibits the reaction [9,10-Dimethyl-1,2-benzanthracene results in increased expression of CYP1B1 mRNA] (PMID 26945725)
- Estradiol inhibits the reaction [Tetrachlorodibenzodioxin results in increased expression of CYP1B1 mRNA] (PMID 32668270)
- [estradiol 3-benzoate co-treated with [Testosterone co-treated with Estradiol]] results in decreased expression of CYP26A1 mRNA (PMID 32741896)
- [Estradiol co-treated with Plant Preparations] results in decreased expression of CYP2B3 mRNA (PMID 26945725)
- [estradiol 3-benzoate co-treated with [Testosterone co-treated with Estradiol]] results in decreased expression of CYP2C13 mRNA (PMID 32741896)
- [Estradiol co-treated with Plant Preparations] results in decreased expression of CYP2E1 mRNA (PMID 26945725)
- [estradiol 3-benzoate co-treated with [Testosterone co-treated with Estradiol]] results in increased expression of CYP3A9 mRNA (PMID 32741896)
- [Testosterone co-treated with Estradiol] results in increased expression of CYP7B1 mRNA (PMID 32741896)
- [Testosterone co-treated with Estradiol] results in increased expression of CYSSL3 mRNA (PMID 32741896)
- [estradiol 3-benzoate co-treated with [Testosterone co-treated with Estradiol]] results in increased expression of CYTH4 mRNA (PMID 32741896)
- [bisphenol A co-treated with Estradiol] results in decreased expression of DAAM2 mRNA (PMID 26496021)
- [bisphenol A co-treated with Estradiol] results in increased expression of DAGLA mRNA (PMID 26496021)
- [bisphenol A co-treated with Estradiol] results in decreased expression of DCAF8 mRNA (PMID 26496021)
- [bisphenol A co-treated with Estradiol] results in decreased expression of DCBLD1 mRNA (PMID 26496021)
- [estradiol 3-benzoate co-treated with [Testosterone co-treated with Estradiol]] results in increased expression of DCLK1 mRNA (PMID 32741896)
- [bisphenol A co-treated with Estradiol] results in increased expression of DCLRE1B mRNA (PMID 26496021)
- [bisphenol A co-treated with Estradiol] results in decreased expression of DDX47 mRNA (PMID 26496021)
- [bisphenol A co-treated with Estradiol] results in increased expression of DDX60 mRNA (PMID 26496021)
- [estradiol 3-benzoate co-treated with [Testosterone co-treated with Estradiol]] results in increased expression of DDX60 mRNA (PMID 32741896)
- [bisphenol A co-treated with Estradiol] results in decreased expression of DECR1 mRNA (PMID 26496021)
- [estradiol 3-benzoate co-treated with [Testosterone co-treated with Estradiol]] results in increased expression of DEFA10 mRNA (PMID 32741896)
- [estradiol 3-benzoate co-treated with [Testosterone co-treated with Estradiol]] results in increased expression of DEFA5 mRNA (PMID 32741896)
- [bisphenol A co-treated with Estradiol] results in decreased expression of DEFB1 mRNA (PMID 26496021)
- [bisphenol A co-treated with Estradiol] results in decreased expression of DEGS1 mRNA (PMID 26496021)
- [bisphenol A co-treated with Estradiol] results in decreased expression of DENND2B mRNA (PMID 26496021)
- [estradiol 3-benzoate co-treated with [Testosterone co-treated with Estradiol]] results in increased expression of DEPDC1 mRNA (PMID 32741896)
- [estradiol 3-benzoate co-treated with [Testosterone co-treated with Estradiol]] results in increased expression of DEPDC1B mRNA (PMID 32741896)
- [bisphenol A co-treated with Estradiol] results in decreased expression of DERL3 mRNA (PMID 26496021)
- [estradiol 3-benzoate co-treated with [Testosterone co-treated with Estradiol]] results in decreased expression of DERL3 mRNA (PMID 32741896)
- [Estradiol co-treated with Progesterone] results in increased expression of DES mRNA (PMID 19089455)
- [bisphenol A co-treated with Estradiol] results in decreased expression of DGCR8 mRNA (PMID 26496021)
- [bisphenol A co-treated with Estradiol] results in decreased expression of DHRS1 mRNA (PMID 26496021)
- [estradiol 3-benzoate co-treated with [Testosterone co-treated with Estradiol]] results in decreased expression of DHRS2 mRNA (PMID 32741896)
- [estradiol 3-benzoate co-treated with [Testosterone co-treated with Estradiol]] results in increased expression of DHX58 mRNA (PMID 32741896)
- [bisphenol A co-treated with Estradiol] results in increased expression of DIAPH2 mRNA (PMID 26496021)
- [estradiol 3-benzoate co-treated with [Testosterone co-treated with Estradiol]] results in increased expression of DIAPH3 mRNA (PMID 32741896)
- Estradiol promotes the reaction [bisphenol AF results in decreased expression of DIO2 mRNA] (PMID 30099086)
- Estradiol promotes the reaction [bisphenol A results in decreased expression of DIO2 mRNA] (PMID 30099086)
- [bisphenol A co-treated with Estradiol] results in decreased expression of DLG2 mRNA (PMID 26496021)
- Estradiol inhibits the reaction [Paraquat results in decreased expression of DLG4 protein] (PMID 31715309)
- [estradiol 3-benzoate co-treated with [Testosterone co-treated with Estradiol]] results in increased expression of DMBT1 mRNA (PMID 32741896)
- [Estradiol co-treated with Plant Preparations] results in increased expression of DMBT1 mRNA (PMID 26945725)
- [bisphenol A co-treated with Estradiol] results in increased expression of DMRT2 mRNA (PMID 26496021)
- [Estradiol co-treated with Plant Preparations] results in decreased expression of DMTN mRNA (PMID 26945725)
- [bisphenol A co-treated with Estradiol] results in increased expression of DMXL1 mRNA (PMID 26496021)
- [bisphenol A co-treated with Estradiol] results in decreased expression of DNAJB12 mRNA (PMID 26496021)
- [bisphenol A co-treated with Estradiol] results in decreased expression of DNAJC6 mRNA (PMID 26496021)
- [Testosterone co-treated with Estradiol] affects the reaction [bisphenol A results in increased expression of DNMT3A mRNA] (PMID 22109888)
